Biosynthesis of telomycin in Streptomyces canus

Organism: Streptomyces canus (NCBI taxon 58343)
Biosynthetic class: NRPS, Type I
Locus: KT881498.1
Annotation: completeness unknown, quality questionable.

Compounds
- telomycin: C59H77N13O19, 1271.5459 Da; SMILES C[C@@H]1[C@@H](C(=O)N[C@H](C(=O)N[C@H](C(=O)NCC(=O)N2CC[C@@H]([C@H]2C(=O)N/C(=C/C3=CNC4=CC=CC=C43)/C(=O)N[C@H](C(=O)N[C@H](C(=O)N5CC[C@H]([C@H]5C(=O)O1)O)[C@H](C(C)C)O)[C@H](C)C6=CNC7=CC=CC=C76)O)C)[C@H](C)O)NC(=O)[C@H](CO)NC(=O)C[C@@H](C(=O)O)N; bioactivity: antibacterial; database ids pubchem:105539882

Assembly line
Modules named Unk have no recorded position, so they may be out of order or listed twice.
Module Unk01 on tlo20 (NRPS type1): adenylation selecting aspartic acid branched [Structure-based inference [PMID 26043159]]
Module Unk02 on tlo20 (NRPS type1): adenylation selecting serine [Structure-based inference [PMID 26043159]]
Module Unk03 on tlo20 (NRPS type1): adenylation selecting threonine [Structure-based inference [PMID 26043159]]
Module Unk04 on tlo20 (NRPS type1): adenylation selecting allo-threonine, threonine
Module Unk05 on tlo21 (NRPS type1): adenylation selecting alanine [Structure-based inference [PMID 26043159]]
Module Unk06 on tlo21 (NRPS type1): adenylation selecting glycine [Structure-based inference; Sequence-based prediction]
Module Unk07 on tlo21 (NRPS type1): adenylation selecting proline [Structure-based inference; Sequence-based prediction]
Module Unk08 on tlo21 (NRPS type1): adenylation selecting dehydrotryptophan [Structure-based inference [PMID 26043159]]
Module Unk09 on tlo21 (NRPS type1): adenylation selecting R-beta-methyltryptophan [Structure-based inference [PMID 26043159]]
Module Unk10 on tlo22 (NRPS type1): adenylation selecting leucine [Structure-based inference [PMID 26043159]]
Module Unk11 on tlo22 (NRPS type1): adenylation selecting proline [Structure-based inference; Sequence-based prediction]

Genes, in cluster order
- tlo1 (ALV86847.1): Tlo1
- tlo2 (ALV86848.1): Tlo2
- tlo3 (ALV86849.1): Tlo3. predicted role: transport
- tlo4 (ALV86850.1): Tlo4. predicted role: transport
- tlo5 (ALV86851.1): Tlo5. predicted role: biosynthetic, additional
- tlo6 (ALV86852.1): Tlo6
- tlo7 (ALV86853.1): Tlo7. predicted role: other
- tlo8 (ALV86854.1): Tlo8. predicted role: regulatory
- tlo9 (ALV86855.1): Tlo9
- tlo10 (ALV86856.1): Tlo10
- tlo11 (ALV86857.1): Tlo11. predicted role: regulatory
- tlo12 (ALV86858.1): Tlo12. predicted role: biosynthetic, additional; domain order PKS_ER
- tlo13 (ALV86859.1): Tlo13
- tlo14 (ALV86860.1): Tlo14. predicted role: biosynthetic, additional; domain order Aminotran_1_2
- tlo15 (ALV86861.1): Tlo15
- tlo16 (ALV86862.1): Tlo16
- tlo17 (ALV86863.1): Tlo17
- tlo18 (ALV86864.1): Tlo18. predicted role: biosynthetic, additional; domain order CAL_domain
- tlo19 (ALV86865.1): Tlo19. predicted role: biosynthetic, additional; domain order ACP
- tlo20 (ALV86866.1): Tlo20. predicted role: biosynthetic; domain order Condensation_Starter - AMP-binding - PCP - Condensation_LCL - AMP-binding - PCP - Condensation_LCL - AMP-binding - PCP - Condensation_LCL - AMP-binding - PCP - Epimerization - TIGR01720
- tlo21 (ALV86867.1): Tlo21. predicted role: biosynthetic; domain order NRPS-COM_Nterm - Cglyc - AMP-binding - PCP - Condensation_LCL - AMP-binding - PCP - Condensation_LCL - AMP-binding - PCP - Condensation_LCL - AMP-binding - PCP - Condensation_LCL - AMP-binding - PCP - Epimerization - TIGR01720 - NRPS-COM_Cterm
- tlo22 (ALV86868.1): Tlo22. predicted role: biosynthetic; domain order NRPS-COM_Nterm - Condensation_DCL - AMP-binding - PCP - Condensation_LCL - AMP-binding - PCP - Thioesterase
- tlo23 (ALV86869.1): Tlo23. predicted role: biosynthetic, additional; domains p450
- tlo24 (ALV86870.1): Tlo24. predicted role: biosynthetic, additional
- tlo25 (ALV86871.1): Tlo25
- tlo26 (ALV86872.1): Tlo26. predicted role: biosynthetic, additional; domains PF00561, Abhydrolase_6
- tlo27 (ALV86873.1): Tlo27. predicted role: biosynthetic, additional; domain order Aminotran_1_2
- tlo28 (ALV86874.1): Tlo28
- tlo29 (ALV86875.1): Tlo29. predicted role: biosynthetic, additional; domains p450
- tlo30 (ALV86876.1): Tlo30
- tlo31 (ALV86877.1): Tlo31. predicted role: transport
- tlo32 (ALV86878.1): Tlo32
- tlo33 (ALV86879.1): Tlo33
- tlo34 (ALV86880.1): Tlo34

References: PMID 26829473, PMID 26043159